Organism: Homo sapiens

Subunits:
Heat shock protein HSP 90-beta (HSP90AB1, UniProt P08238). Molecular chaperone that promotes the maturation, structural maintenance and proper regulation of specific target proteins involved for instance in cell cycle control and signal transduction. Undergoes a functional cycle that is linked to its ATPase activity. This cycle probably induces conformational changes in the client proteins, thereby causing their activation. Interacts dynamically with various co-chaperones that modulate its substrate recognition, ATPase cycle and chaperone function.
Leucine-rich repeat serine/threonine-protein kinase 2 (LRRK2, UniProt Q5S007), EC 2.7.11.1. Probable protein kinase whose role is not yet known. May play a role in the phosphorylation of proteins central to Parkinson disease. May also have GTPase activity
E3 ubiquitin-protein ligase CHIP (STUB1, UniProt Q9UNE7), EC 2.3.2.27. E3 ubiquitin-protein ligase which targets misfolded chaperone substrates towards proteasomal degradation. Collaborates with ATXN3 in the degradation of misfolded chaperone substrates: ATXN3 restricting the length of ubiquitin chain attached to STUB1/CHIP substrates and preventing further chain extension. Ubiquitinates NOS1 in concert with Hsp70 and Hsp40. Modulates the activity of several chaperone complexes, including Hsp70, Hsc70 and Hsp90. Mediates transfer of non-canonical short ubiquitin chains to HSPA8 that have no effect on HSPA8 degradation. Mediates polyubiquitination of DNA polymerase beta (POLB) at 'Lys-41', 'Lys-61' and 'Lys-81', thereby playing a role in base-excision repair: catalyzes polyubiquitination by amplifying the HUWE1/ARF-BP1-dependent monoubiquitination and leading to POLB-degradation by the proteasome. Mediates polyubiquitination of CYP3A4. Ubiquitinates EPHA2 and may regulate the receptor stability and activity through proteasomal degradation. Acts as a co-chaperone for HSPA1A and HSPA1B chaperone proteins and promotes ubiquitin-mediated protein degradation (PubMed:27708256). Negatively regulates the suppressive function of regulatory T-cells (Treg) during inflammation by mediating the ubiquitination and degradation of FOXP3 in a HSPA1A/B-dependent manner (PubMed:23973223). Likely mediates polyubiquitination and downregulates plasma membrane expression of PD-L1/CD274, an immune inhibitory ligand critical for immune tolerance to self and antitumor immunity. Negatively regulates TGF-beta signaling by modulating the basal level of SMAD3 via ubiquitin-mediated degradation (PubMed:24613385).

Enzyme or complex: LRRK2-CHIP-HSP90 complex